Peptidoglycan recycling in Pseudomonas paraeruginosa (strain DSM 24068 / PA7) (Pseudomonas aeruginosa (strain PA7))

Class: Cell wall biogenesis

Member: Anhydro-N-acetylmuramic acid kinase, gene anmK (PSPA7_0807), UniProt A6UZG7, EC 2.7.1.170
  1,6-anhydro-N-acetyl-beta-muramate + ATP + H2O = N-acetyl-D-muramate 6-phosphate + ADP + H(+) [RHEA:24952]
  Evidence for the pathway: by sequence model
